hsa-miR-3619-3p
Homo sapiens, miRTarBase

Content: experimentally tested microRNA to target interactions; genes are those of the organism named

Weak evidence from HITS-CLIP, PMID 23313552 (1):
RREB1

Weak evidence from HITS-CLIP, PMID 23824327 (3):
COL1A1, TNRC6B, ZNF284

Weak evidence from PAR-CLIP, PMID 20371350 (3):
FADS6, MTMR10, SHC3

Weak evidence from PAR-CLIP, PMID 22012620 (4):
ARGFX, WIPF2, SLC1A4, MIB1

Weak evidence from PAR-CLIP, PMID 22100165 (1):
- OGT (O-linked N-acetylglucosamine (GlcNAc) transferase)

Weak evidence from PAR-CLIP, PMID 22291592 (2):
WNT2B, SPRY1

Weak evidence from PAR-CLIP, PMID 23446348 (3):
IL6R, SBNO1, SCUBE3

Weak evidence from PAR-CLIP, PMID 23592263 (7):
- BBX (BBX high mobility group box domain containing)
- C2orf72 (chromosome 2 open reading frame 72)
- EIF5AL1 (eukaryotic translation initiation factor 5A like 1)
- GUCY1A2 (guanylate cyclase 1 soluble subunit alpha 2)
- KRT8 (keratin 8)
- NAV1 (neuron navigator 1)
- OTUB1 (OTU deubiquitinase, ubiquitin aldehyde binding 1)

Weak evidence from PAR-CLIP, PMID 24398324 (1):
- SSC5D (scavenger receptor cysteine rich family member with 5 domains)

Weak evidence from PAR-CLIP, PMID 26701625 (3):
ADD1, BCL2L1, BSN

Weak evidence from PAR-CLIP, PMID 27292025 (3):
AGO2, PDE2A, RNF126
